FMN(in) + CoA(out) = FMN(out) + CoA(in)
Rhea reaction RHEA:73151

Left side:
- FMN [FMN(3−)] (inside): CHEBI:58210; formula C17H18N4O9P, charge -3; SMILES Cc1cc2nc3c(=O)[n-]c(=O)nc-3n(C[C@H](O)[C@H](O)[C@H](O)COP(=O)([O-])[O-])c2cc1C
- CoA [coenzyme A(4−)] (outside): CHEBI:57287; formula C21H32N7O16P3S, charge -4; SMILES CC(C)(COP(=O)([O-])OP(=O)([O-])OC[C@H]1O[C@@H](n2cnc3c(N)ncnc32)[C@H](O)[C@@H]1OP(=O)([O-])[O-])[C@@H](O)C(=O)NCCC(=O)NCCS
Right side:
- FMN [FMN(3−)] (outside): CHEBI:58210; formula C17H18N4O9P, charge -3; SMILES Cc1cc2nc3c(=O)[n-]c(=O)nc-3n(C[C@H](O)[C@H](O)[C@H](O)COP(=O)([O-])[O-])c2cc1C
- CoA [coenzyme A(4−)] (inside): CHEBI:57287; formula C21H32N7O16P3S, charge -4; SMILES CC(C)(COP(=O)([O-])OP(=O)([O-])OC[C@H]1O[C@@H](n2cnc3c(N)ncnc32)[C@H](O)[C@@H]1OP(=O)([O-])[O-])[C@@H](O)C(=O)NCCC(=O)NCCS
Reaction SMILES (left to right): CC1=C(C)C=C2C(=C1)/N=C1/C(=O)[N-]C(=O)N=C1N2C[C@H](O)[C@H](O)[C@H](O)COP(=O)([O-])[O-].CC(C)(COP(=O)([O-])OP(=O)([O-])OC[C@H]1O[C@@H](N2C=NC3=C2N=CN=C3N)[C@H](O)[C@@H]1OP(=O)([O-])[O-])[C@@H](O)C(=O)NCCC(=O)NCCS>>CC1=C(C)C=C2C(=C1)/N=C1/C(=O)[N-]C(=O)N=C1N2C[C@H](O)[C@H](O)[C@H](O)COP(=O)([O-])[O-].CC(C)(COP(=O)([O-])OP(=O)([O-])OC[C@H]1O[C@@H](N2C=NC3=C2N=CN=C3N)[C@H](O)[C@@H]1OP(=O)([O-])[O-])[C@@H](O)C(=O)NCCC(=O)NCCS
Status: approved, transport across a membrane, chemically balanced.
Comment: According to PMID:22185573, it is not clear if the antiporter activity is affected by the membrane potential or by the proton electrochemical gradient.

Enzymes curated in Swiss-Prot (2 proteins, 2 organisms):
- Homo sapiens (Human): SLC25A17, Peroxisomal membrane protein PMP34 (O43808; experimental; PMID:22185573)
- Mus musculus (Mouse): Slc25a17, Peroxisomal membrane protein PMP34 (O70579; by similarity)

Literature: PMID:22185573
